Heme O biosynthesis in Salmonella paratyphi B (strain ATCC BAA-1250 / SPB7)

Class: Porphyrin-containing compound metabolism

Sub-pathway: heme O from protoheme
Step 1 of 1: Protoheme IX farnesyltransferase, gene cyoE (SPAB_03142), UniProt A9MWZ0, EC 2.5.1.141
  heme b + (2E,6E)-farnesyl diphosphate + H2O = Fe(II)-heme o + diphosphate [RHEA:28070]
  Location: Cell inner membrane; Multi-pass membrane protein
  Function: Converts heme B (protoheme IX) to heme O by substitution of the vinyl group on carbon 2 of heme B porphyrin ring with a hydroxyethyl farnesyl side group.
  Evidence for the pathway: by sequence model
